GPD2 (Homo sapiens): relations recorded in Recon X
These relations were computed from reaction records, so a cited paper may support only one of the underlying steps.

GPD2 catalyses a step that follows the step catalysed by AACS [PMID 1924964, 2009071, 2884217, 7341659, 10843999, 12623130]; AANAT [PMID 1924964, 2009071, 2884217, 7341659, 8661026, 10843999]; ACADL [PMID 1047780, 8549872, 8973539, 9469587, 9819701, 10407780 and 3 more]; ACADM [PMID 1047780, 8549872, 8973539, 9469587, 9819701, 10407780 and 2 more]; ACADSB [PMID 1047780, 8549872, 8973539, 9469587, 9819701, 10407780 and 2 more]; ACAT2 [PMID 1924964, 2009071, 2884217, 7341659, 10843999]; ACOT12 [PMID 238571, 1924964, 2009071, 2884217, 2901103, 6109001 and 5 more]; ACOT6 [PMID 1924964, 2009071, 2884217, 7341659, 9153233, 10092594 and 9 more]; ACOX1 [PMID 1047780, 8549872, 8973539, 10407780, 11135616, 11356167 and 1 more]; ACP2 [PMID 1924964, 2009071, 2884217, 3741411, 6884990, 7341659 and 5 more]; ACP3 [PMID 1924964, 2009071, 2884217, 3741411, 6884990, 7341659 and 5 more]; ACP5 [PMID 1924964, 2009071, 2884217, 3741411, 6884990, 7341659 and 5 more]; ACP6 [PMID 1924964, 2009071, 2884217, 3741411, 6884990, 7341659 and 5 more]; ACSBG2 [PMID 1924964, 2009071, 2884217, 7341659, 10843999, 16868315 and 1 more]; ACSL1 [PMID 1531127, 1924964, 2009071, 2884217, 7341659, 10843999 and 1 more]; ACSL3 [PMID 1531127, 1924964, 2009071, 2884217, 7341659, 10843999 and 1 more]; ACSL4 [PMID 1924964, 2009071, 2884217, 7341659, 10843999, 15292367]; ACSL5 [PMID 1531127, 1924964, 2009071, 2884217, 7341659, 10843999]; ACSS2 [PMID 1924964, 2009071, 2884217, 7341659, 10843999, 12623130]; ADK [PMID 1924964, 2009071, 2884217, 7341659, 10843999]; ADSL [PMID 1302001, 1924964, 2004782, 2009071, 2884217, 7341659 and 1 more]; AGPAT1 [PMID 1924964, 2009071, 2884217, 7341659, 10843999]; AGPAT2 [PMID 1924964, 2009071, 2884217, 7341659, 10843999]; AGPAT4 [PMID 1924964, 2009071, 2884217, 7341659, 10843999]; AGPAT5 [PMID 1924964, 2009071, 2884217, 7341659, 10843999].
GPD2 catalyses a step that follows the step catalysed by AK1 [PMID 1924964, 2009071, 2884217, 7341659, 10843999]; AK5 [PMID 1924964, 2009071, 2884217, 7341659, 9434148, 10843999]; AK7 [PMID 1924964, 2009071, 2884217, 7341659, 10843999]; ALDH1A3 [PMID 1924964, 2009071, 2884217, 6884990, 7341659, 10843999 and 3 more]; ALDH3A1 [PMID 1924964, 2009071, 2884217, 6884990, 7341659, 10843999 and 3 more]; ALDH3B1 [PMID 1924964, 2009071, 2884217, 6884990, 7341659, 10843999 and 3 more]; ALDH3B2 [PMID 1924964, 2009071, 2884217, 6884990, 7341659, 10843999 and 3 more]; ALPG [PMID 1924964, 2009071, 2884217, 3741411, 6884990, 7341659 and 5 more]; ALPI [PMID 1924964, 2009071, 2884217, 3741411, 6884990, 7341659 and 5 more]; ALPL [PMID 1924964, 2009071, 2884217, 3741411, 6884990, 7341659 and 5 more]; ALPP [PMID 1924964, 2009071, 2884217, 3741411, 6884990, 7341659 and 5 more]; APRT [PMID 1924964, 2009071, 2884217, 7341659, 10843999, 14674717 and 1 more]; ASNS [PMID 1924964, 2009071, 2564390, 2884217, 2886907, 7341659 and 1 more]; BAAT [PMID 1924964, 2009071, 2884217, 7341659, 9153233, 10092594 and 11 more]; BPNT1 [PMID 1924964, 2009071, 2884217, 7341659, 10224133, 10843999]; CFAP410 [PMID 340460, 2115809, 2923620, 3338458, 8401296, 8549872 and 6 more]; CHAT [PMID 1924964, 2009071, 2884217, 7341659, 10843999, 10861222]; COASY [PMID 1924964, 2009071, 2884217, 7341659, 10843999]; CPT1A [PMID 44, 1924964, 1988962, 2009071, 2884217, 3955080 and 35 more]; CPT1B [PMID 44, 1924964, 1988962, 2009071, 2884217, 3955080 and 35 more]; CPT1C [PMID 44, 1924964, 1988962, 2009071, 2884217, 3955080 and 35 more]; CPT2 [PMID 44, 1924964, 1988962, 2009071, 2884217, 3955080 and 35 more]; DGAT1 [PMID 1924964, 2009071, 2884217, 7341659, 10843999, 11481335]; DGAT2 [PMID 1924964, 2009071, 2884217, 7341659, 10843999, 11481335]; ELOVL4 [PMID 1924964, 2009071, 2884217, 7341659, 10843999, 11138005 and 1 more].
GPD2 catalyses a step that follows the step catalysed by ENPP1 [PMID 1315502, 1924964, 2009071, 2884217, 3741411, 6884990 and 6 more]; ETFA [PMID 3170610, 7601336, 8549872, 11385633]; ETFB [PMID 3170610, 7601336, 8549872, 11385633]; FAM227B [PMID 448355, 487087, 1924964, 2009071, 2884217, 7341659 and 1 more]; FASN [PMID 1924964, 2009071, 2669958, 2884217, 7341659, 9759482 and 5 more]; GALK1 [PMID 448355, 487087, 1924964, 2009071, 2884217, 7341659 and 1 more]; GK [PMID 8549872, 11385633]; GK2 [PMID 8549872, 11385633]; GMPS [PMID 1924964, 2009071, 2884217, 7341659, 10843999]; GNPAT [PMID 1924964, 2009071, 2884217, 7341659, 9459311, 10843999]; GNPNAT1 [PMID 1924964, 2009071, 2884217, 7341659, 10843999]; GPAT4 [PMID 1924964, 2009071, 2884217, 7341659, 10843999]; HIBCH [PMID 1924964, 2009071, 2884217, 7341659, 8824301, 10843999]; HLCS [PMID 1924964, 2009071, 2884217, 7341659, 10843999]; HMGCR [PMID 1924964, 2009071, 2884217, 6833883, 7341659, 10843999 and 2 more]; HMGCS1 [PMID 1358203, 1924964, 2009071, 2884217, 7341659, 10843999]; HMGCS2 [PMID 1358203, 1924964, 2009071, 2884217, 7341659, 10843999]; IDH1 [PMID 1735445, 1924964, 1988962, 2009071, 2355017, 2884217 and 4 more]; IDH2 [PMID 1735445, 1924964, 1988962, 2009071, 2355017, 2884217 and 4 more]; LEFTY1 [PMID 438652, 1924964, 2009071, 2884217, 6173037, 7341659 and 4 more]; MARK1 [PMID 340460, 2115809, 2923620, 3338458, 8401296, 8549872 and 6 more]; MLYCD [PMID 1924964, 2009071, 2884217, 7341659, 10843999, 12123667 and 1 more]; MOGAT1 [PMID 1924964, 2009071, 2884217, 7341659, 10843999]; MOGAT2 [PMID 1924964, 2009071, 2884217, 7341659, 10843999]; NADSYN1 [PMID 1924964, 2009071, 2884217, 7341659, 10843999].
GPD2 catalyses a step that follows the step catalysed by NUDT12 [PMID 1924964, 2009071, 2884217, 3741411, 6884990, 7341659 and 5 more]; NUDT2 [PMID 1924964, 2009071, 2884217, 7341659, 7767787, 9479504 and 1 more]; NUDT5 [PMID 1924964, 2009071, 2884217, 7341659, 10567213, 10722730 and 2 more]; OXSM [PMID 1924964, 2009071, 2884217, 7341659, 9759482, 10843999 and 2 more]; PDE10A [PMID 1924964, 2009071, 2884217, 7341659, 8884271, 9210593 and 18 more]; PDE11A [PMID 1924964, 2009071, 2884217, 7341659, 8884271, 9210593 and 18 more]; PDE1B [PMID 1924964, 2009071, 2884217, 7341659, 8884271, 9210593 and 18 more]; PDE1C [PMID 1924964, 2009071, 2884217, 7341659, 8884271, 9210593 and 18 more]; PDE3A [PMID 1924964, 2009071, 2884217, 7341659, 8884271, 9210593 and 18 more]; PDE4A [PMID 1924964, 2009071, 2884217, 7341659, 8884271, 9210593 and 18 more]; PDE4B [PMID 1924964, 2009071, 2884217, 7341659, 8884271, 9210593 and 18 more]; PDE4D [PMID 1924964, 2009071, 2884217, 7341659, 8884271, 9210593 and 18 more]; PDE7B [PMID 1924964, 2009071, 2884217, 7341659, 8884271, 9210593 and 18 more]; PDE8B [PMID 1924964, 2009071, 2884217, 7341659, 8884271, 9210593 and 18 more]; PFKL [PMID 340460, 2115809, 2923620, 3338458, 8401296, 8549872 and 6 more]; PFKM [PMID 340460, 2115809, 2923620, 3338458, 8401296, 8549872 and 6 more]; PFKP [PMID 340460, 2115809, 2923620, 3338458, 8401296, 8549872 and 6 more]; PIGW [PMID 1924964, 2009071, 2884217, 7341659, 10843999, 14517336]; PPCS [PMID 1924964, 2009071, 2884217, 7341659, 10843999]; PRPS1 [PMID 1924964, 2009071, 2884217, 7341659, 10843999]; PRPS2 [PMID 1924964, 2009071, 2884217, 7341659, 10843999]; PYCR1 [PMID 438652, 1924964, 2009071, 2884217, 6173037, 7341659 and 4 more]; PYCR2 [PMID 438652, 1924964, 2009071, 2884217, 6173037, 7341659 and 4 more]; PYCR3 [PMID 438652, 1924964, 2009071, 2884217, 6173037, 7341659 and 4 more]; SAT1 [PMID 1924964, 2009071, 2884217, 7341659, 10843999, 12803540].
GPD2 catalyses a step that follows the step catalysed by SAT2 [PMID 1924964, 2009071, 2884217, 7341659, 10843999, 12803540]; SDHA [PMID 6945861, 8549872, 11385633]; SDHB [PMID 6945861, 8549872, 11385633]; SDHC [PMID 6945861, 8549872, 11385633]; SDHD [PMID 6945861, 8549872, 11385633]; SEPHS1 [PMID 1924964, 2009071, 2884217, 6461656, 7341659, 8811175 and 1 more]; SLC25A16 [PMID 1924964, 2009071, 2884217, 7341659, 10843999, 14598172]; SLC27A2 [PMID 1924964, 2009071, 2884217, 7341659, 10843999, 11591435 and 4 more]; SLC27A3 [PMID 1924964, 2009071, 2884217, 7341659, 10843999, 16357361 and 3 more]; SLC27A4 [PMID 9, 2009, 1924964, 2009071, 2884217, 7341659 and 8 more]; SLC27A5 [PMID 1924964, 2009071, 2884217, 7341659, 10843999, 16357361 and 3 more]; SLC27A6 [PMID 1924964, 2009071, 2884217, 7341659, 10843999, 16357361 and 3 more]; SLC33A1 [PMID 1924964, 2009071, 2884217, 7341659, 10843999]; SOAT1 [PMID 1924964, 2009071, 2884217, 7341659, 8407899, 10843999 and 1 more]; SOAT2 [PMID 1924964, 2009071, 2884217, 7341659, 10843999]; SPTLC1 [PMID 1924964, 2009071, 2884217, 7341659, 10843999]; SPTLC2 [PMID 1924964, 2009071, 2884217, 7341659, 10843999].
GPD2 catalyses a step that precedes the step catalysed by AACS [PMID 1924964, 2009071, 2884217, 7341659, 10843999, 12623130]; ACAT2 [PMID 1924964, 2009071, 2884217, 7341659, 10843999]; ACLY [PMID 1924964, 2009071, 2295639, 2884217, 7341659, 10843999]; ACOT12 [PMID 238571, 1924964, 2009071, 2884217, 2901103, 7341659 and 2 more]; ACOT6 [PMID 1924964, 2009071, 2884217, 7341659, 9153233, 10092594 and 9 more]; ACP2 [PMID 1924964, 2009071, 2884217, 3741411, 6884990, 7341659 and 5 more]; ACP3 [PMID 1924964, 2009071, 2884217, 3741411, 6884990, 7341659 and 5 more]; ACP5 [PMID 1924964, 2009071, 2884217, 3741411, 6884990, 7341659 and 5 more]; ACP6 [PMID 1924964, 2009071, 2884217, 3741411, 6884990, 7341659 and 5 more]; ACSBG2 [PMID 1924964, 2009071, 2884217, 7341659, 10843999, 16868315 and 1 more]; ACSL1 [PMID 1531127, 1924964, 2009071, 2884217, 7341659, 10843999 and 1 more]; ACSL3 [PMID 1531127, 1924964, 2009071, 2884217, 7341659, 10843999 and 1 more]; ACSL4 [PMID 1924964, 2009071, 2884217, 7341659, 10843999, 15292367]; ACSL5 [PMID 1531127, 1924964, 2009071, 2884217, 7341659, 10843999]; ACSS2 [PMID 1924964, 2009071, 2884217, 7341659, 10843999, 12623130]; AK1 [PMID 1924964, 2009071, 2884217, 7341659, 10843999]; AK5 [PMID 1924964, 2009071, 2884217, 7341659, 9434148, 10843999]; AK7 [PMID 1924964, 2009071, 2884217, 7341659, 10843999]; ALDH1A3 [PMID 1924964, 2009071, 2884217, 6884990, 7341659, 10843999 and 3 more]; ALDH3A1 [PMID 1924964, 2009071, 2884217, 6884990, 7341659, 10843999 and 3 more]; ALDH3B1 [PMID 1924964, 2009071, 2884217, 6884990, 7341659, 10843999 and 3 more]; ALDH3B2 [PMID 1924964, 2009071, 2884217, 6884990, 7341659, 10843999 and 3 more]; ALDOB [PMID 2996495, 6284103, 6298387, 6765112, 8549872, 11385633 and 1 more]; ALDOC [PMID 2996495, 6284103, 6298387, 6765112, 8549872, 11385633 and 1 more]; ALPG [PMID 1924964, 2009071, 2884217, 3042787, 3741411, 6884990 and 8 more].
GPD2 catalyses a step that precedes the step catalysed by ALPI [PMID 1924964, 2009071, 2884217, 3042787, 3741411, 6884990 and 8 more]; ALPL [PMID 1924964, 2009071, 2884217, 3042787, 3741411, 6884990 and 8 more]; ALPP [PMID 1924964, 2009071, 2884217, 3042787, 3741411, 6884990 and 8 more]; AMPD1 [PMID 1400401, 1924964, 2009071, 2345176, 2884217, 7341659 and 1 more]; AMPD2 [PMID 1400401, 1924964, 2009071, 2345176, 2884217, 7341659 and 1 more]; AMPD3 [PMID 1400401, 1924964, 2009071, 2345176, 2884217, 7341659 and 1 more]; BAAT [PMID 1924964, 2009071, 2884217, 7341659, 9153233, 10092594 and 11 more]; CFAP410 [PMID 340460, 2115809, 2923620, 3338458, 8401296, 8549872 and 6 more]; CHAT [PMID 1924964, 2009071, 2884217, 7341659, 10843999, 10861222]; CPT1A [PMID 44, 1924964, 2009071, 2884217, 3955080, 7341659 and 34 more]; CPT1B [PMID 44, 1924964, 2009071, 2884217, 3955080, 7341659 and 34 more]; CPT1C [PMID 44, 1924964, 2009071, 2884217, 3955080, 7341659 and 34 more]; CPT2 [PMID 44, 1924964, 2009071, 2884217, 3955080, 7341659 and 34 more]; ENPP1 [PMID 1924964, 2009071, 2884217, 3741411, 6884990, 7341659 and 5 more]; FASN [PMID 1924964, 2009071, 2884217, 7341659, 9759482, 10843999 and 4 more]; GLYCTK [PMID 1924964, 2009071, 2884217, 4561013, 7341659, 10843999 and 1 more]; GNPAT [PMID 8549872, 9459311, 11385633]; GPD1 [PMID 7772607, 8549872, 11385633]; IDH1 [PMID 1735445, 1924964, 1988962, 2009071, 2355017, 2884217 and 4 more]; IDH2 [PMID 1735445, 1924964, 1988962, 2009071, 2355017, 2884217 and 4 more]; LEFTY1 [PMID 438652, 1924964, 2009071, 2884217, 6173037, 7341659 and 4 more]; MARK1 [PMID 340460, 2115809, 2923620, 3338458, 8401296, 8549872 and 6 more]; NT5C2 [PMID 1924964, 2009071, 2884217, 7341659, 10843999, 11133996]; NUDT12 [PMID 1924964, 2009071, 2884217, 3741411, 6884990, 7341659 and 5 more]; OXSM [PMID 1924964, 2009071, 2884217, 7341659, 9759482, 10843999 and 2 more].
GPD2 catalyses a step that precedes the step catalysed by PFKL [PMID 340460, 2115809, 2923620, 3338458, 8401296, 8549872 and 6 more]; PFKM [PMID 340460, 2115809, 2923620, 3338458, 8401296, 8549872 and 6 more]; PFKP [PMID 340460, 2115809, 2923620, 3338458, 8401296, 8549872 and 6 more]; PNPO [PMID 2198022, 4052378, 4084320, 6952783, 8549872, 10214945 and 1 more]; PRPS1 [PMID 1924964, 2009071, 2884217, 7341659, 10843999]; PRPS2 [PMID 1924964, 2009071, 2884217, 7341659, 10843999]; PYCR1 [PMID 438652, 1924964, 2009071, 2884217, 6173037, 7341659 and 4 more]; PYCR2 [PMID 438652, 1924964, 2009071, 2884217, 6173037, 7341659 and 4 more]; PYCR3 [PMID 438652, 1924964, 2009071, 2884217, 6173037, 7341659 and 4 more]; SLC25A16 [PMID 1924964, 2009071, 2884217, 7341659, 10843999, 14598172]; SLC27A2 [PMID 1924964, 2009071, 2884217, 7341659, 10843999, 11591435 and 4 more]; SLC27A3 [PMID 1924964, 2009071, 2884217, 7341659, 10843999, 16357361 and 3 more]; SLC27A4 [PMID 9, 2009, 1924964, 2009071, 2884217, 7341659 and 8 more]; SLC27A5 [PMID 1924964, 2009071, 2884217, 7341659, 10843999, 16357361 and 3 more]; SLC27A6 [PMID 1924964, 2009071, 2884217, 7341659, 10843999, 16357361 and 3 more].
GPD2 controls consumption of FAD [PMID 8549872, 11385633]; adenosine 5'-monophosphate [PMID 1924964, 2009071, 2884217, 7341659, 10843999]; coenzyme A(4-) [PMID 1924964, 2009071, 2884217, 7341659, 10843999]; propanoyl-AMP [PMID 1924964, 2009071, 2884217, 7341659, 10843999]; propionyl-CoA(4-) [PMID 1924964, 2009071, 2884217, 7341659, 10843999]; sn-glycerol 3-phosphate(2-) [PMID 7821823, 8163052, 8549872, 8687421, 11385633].
GPD2 controls production of adenosine 5'-monophosphate [PMID 1924964, 2009071, 2884217, 7341659, 10843999]; coenzyme A(4-) [PMID 1924964, 2009071, 2884217, 7341659, 10843999]; glycerone phosphate(2-) [PMID 7821823, 8163052, 8549872, 8687421, 11385633]; propanoyl-AMP [PMID 1924964, 2009071, 2884217, 7341659, 10843999]; propionyl-CoA(4-) [PMID 1924964, 2009071, 2884217, 7341659, 10843999].